Relations of Homo sapiens IDSP1 in Comparative Toxicogenomics Database, through Pathway Commons

IDSP1 is affected by bisphenol A [PMID 29275510].